Reaction catalysed:
- 3-dehydro-L-erythronate + ATP = 3-dehydro-4-O-phospho-L-erythronate + ADP + H(+)
- 3-dehydro-D-erythronate + ATP = 3-dehydro-4-O-phospho-D-erythronate + ADP + H(+)
Rhea reactions: 3-dehydro-L-erythronate + ATP = 3-dehydro-4-O-phospho-L-erythronate + ADP + H(+) (RHEA:52552); 3-dehydro-D-erythronate + ATP = 3-dehydro-4-O-phospho-D-erythronate + ADP + H(+) (RHEA:52556)

Swiss-Prot proteins (11 in 11 organisms):
- Actinobacillus succinogenes (strain ATCC 55618 / DSM 22257 / CCUG 43843 / 130Z): otnK (A6VKK5)
- Brucella melitensis biotype 1 (strain ATCC 23456 / CCUG 17765 / NCTC 10094 / 16M): otnK (Q8YB10)
- Burkholderia multivorans (strain ATCC 17616 / 249): otnK (A0A0H3KP73)
- Cupriavidus necator (strain ATCC 17699 / DSM 428 / KCTC 22496 / NCIMB 10442 / H16 / Stanier 337) (Ralstonia eutropha): otnK (Q0KBC8)
- Escherichia coli (strain K12): otnK (Q46889)
- Haemophilus influenzae (strain ATCC 51907 / DSM 11121 / KW20 / Rd): otnK (P44093)
- Methylobacterium radiotolerans (strain ATCC 27329 / DSM 1819 / JCM 2831 / NBRC 15690 / NCIMB 10815 / 0-1): otnK (B1M1V6)
- Pectobacterium atrosepticum (strain SCRI 1043 / ATCC BAA-672) (Erwinia carotovora subsp. atroseptica): otnK (Q6CZ25)
- Pseudomonas fluorescens (strain ATCC BAA-477 / NRRL B-23932 / Pf-5): otnK (Q4KBD3)
- Pseudomonas savastanoi pv. phaseolicola (strain 1448A / Race 6) (Pseudomonas syringae pv. phaseolicola (strain 1448A / Race 6)): otnK (Q48PB0)
- Salmonella typhimurium (strain LT2 / SGSC1412 / ATCC 700720): otnK (Q8ZMG5)

This is EC 2.7.1.217, 3-dehydrotetronate 4-kinase.
Class: Transferases (EC 2.-.-.-) > Transferring phosphorus-containing groups (EC 2.7.-.-) > Phosphotransferases with an alcohol group as acceptor (EC 2.7.1.-)
Comments:
- The enzyme, characterized from bacteria, is involved in D-erythronate and L-threonate catabolism.
